trans-ABA alcohol (cpd26600) in ModelSEED biochemistry

formula C15H22O3, charge 0, mass 250.0; SMILES CC1=CC(=O)CC(C)(C)[C@@]1(O)/C=C/C(C)=C/CO; InChIKey GRJFTUSJGMRSSJ-SQGBXOFWSA-N

Synonyms: trans-abscisic acid alcohol; trans-abscisic alcohol

MetaCyc CPD4FS-8

Formed in:
- Abscisic alcohol <=> trans-ABA alcohol (rxn26765, EC 5.2.1.-)
Consumed in:
- O2 + trans-ABA alcohol + NAD-P-OR-NOP <=> H2O + 2-trans-ABA + NADH-P-OR-NOP (rxn26769, EC 1.14.13.-)
- NADP + O2 + trans-ABA alcohol => H2O + NADPH + 2-trans-ABA (rxn37459, EC 1.14.13.-)
- NAD + O2 + trans-ABA alcohol => H2O + NADH + 2-trans-ABA (rxn37460, EC 1.14.13.-)
- O2 + Reduced flavin + trans-ABA alcohol <=> 2 H2O + H+ + Flavin + (+)-trans-ABA aldehyde (rxn44726)
- 2 O2 + 2 Reduced flavin + trans-ABA alcohol <=> 3 H2O + 3 H+ + 2 Flavin + 2-trans-ABA (rxn47570)